Measured equilibrium constants and enthalpies of enzyme-catalysed reactions
cytidine(aq) + H2O(l) = uridine(aq) + ammonia(aq)
  Cohen R.M.; Wolfenden R.; J. Biol. Chem.; 246 7566 (1971). Method: spectrophotometry. Buffer: ammonia (2.0 mol dm-3) + HCl.
  - K' 379, T 298.15 K, pH 8.84, rating C
  - K' 439, T 298.15 K, pH 9.77, rating C
  - K' 2430, T 298.15 K, pH 10.69, rating C
  - K' 1860, T 298.15 K, pH 7.92, rating C
  - K' 622, T 298.15 K, pH 8.48, rating C
  - K' 10300, T 298.15 K, pH 7, rating C
  - K' 318, T 298.15 K, pH 9.31, rating C

Thermodynamics of the reactions of cytidine deaminase (EC 3.5.4.5), NIST TECRDB.